CD320 antigen (gene CD320, UniProt A6QNY1, BMDBP02677)

Organism: Bos taurus
Type: enzyme
General function: Involved in growth factor activity
Specific function: Receptor for transcobalamin saturated with cobalamin (TCbl). Plays an important role in cobalamin uptake. Plasma membrane protein that is expressed on follicular dendritic cells (FDC) and mediates interaction with germinal center B cells. Functions as costimulator to promote B cell responses to antigenic stimuli; promotes B cell differentiation and proliferation. Germinal center-B (GC-B) cells differentiate into memory B-cells and plasma cells (PC) through interaction with T-cells and follicular dendritic cells (FDC). CD320 augments the proliferation of PC precursors generated by IL-10.

Associated metabolites
Cobalamin